# Pseudohypoaldosteronism, Type II
Organism: Homo sapiens
Source: DisGeNet, disease

Members (9):
1. GNAS, KLHL3, NR3C2, SCNN1A, SCNN1B, SCNN1G, STX16, WNK1, WNK4